One subsystem of iAM_Pk459, a genome-scale metabolic model of Plasmodium knowlesi strain H: 3 reactions and 1 gene.
The model file names no subsystems; reactions are grouped by the subsystem or pathway that their identifiers have in BiGG, VMH, KEGG or MetaCyc, so a group may be only a fragment of its pathway.

- Fe2+ + Protoporphyrin → 2 H+ + Protoheme in the mitochondria. Ferrochelatase  mitochondrial (EC 4.99.1.1), encoded by PKNH_1106400.
- Protoporphyrinogen IX [cytosol] ⇌ Protoporphyrinogen IX [mitochondria]. Protoporphyrinogen IX mitochondrial transport, no gene assigned.
- 5-Amino-4-oxopentanoate [cytosol] ⇌ 5-Amino-4-oxopentanoate [mitochondria]. 5 Aminolevulinate mitochondrial transport, no gene assigned.

Subsystem: Heme Biosynthesis